MNXR204710: reaction in the MetaNetX namespace

Reaction: acyl carrier protein + tetradecanoate = Myristoyl-ACP (n-C14:0ACP) + H2O
Not balanced or not checked.
Compounds:
- acyl carrier protein (MNXM1563620; vmhM:ACP), H4S*, charge 0, SMILES [H]S[*]([H])([H])[H]
- tetradecanoate (MNXM314; chebi:30807), C14H27O2, charge -1, SMILES CCCCCCCCCCCCCC(=O)[O-]
- Myristoyl-ACP (n-C14:0ACP) (MNXM1564030; vmhM:myrsACP), C14H27OS*, charge 0, SMILES [*]SC(=O)CCCCCCCCCCCCC
- H2O (WATER; mnx:WATER), H2O, charge 0, SMILES [H]O[H]

The same reaction in each source database:
- VMH FA140ACPH: Water + Myristoyl-ACP (n-C14:0ACP) => h + acyl carrier protein + tetradecanoate (n-C14:0)
